Organism: Mus musculus

Ligands in cell-cell communication lists:
1. 5-HT-DOPA (made or released through Ddc): listed by CellChatDB v2; SerotoninDopamin signalling; non-protein signaling
2. Agt (Angiotensinogen): listed by NicheNet v1; predicted
3. Apln (Apelin): listed by NicheNet v1; predicted
4. App (Amyloid-beta precursor protein): listed by CellTalkDB; PMID 16524466
5. Ccl19 (C-C motif chemokine 19): listed by NicheNet v1; predicted
6. Ccl20 (C-C motif chemokine 20): listed by NicheNet v1; predicted
7. Ccl21a (C-C motif chemokine 21a): listed by NicheNet v1; predicted
8. Ccl25 (C-C motif chemokine 25): listed by NicheNet v1; predicted
9. Ccl28 (C-C motif chemokine 28): listed by NicheNet v1; predicted
10. Ccl5 (C-C motif chemokine 5): listed by NicheNet v1; predicted
11. Cort (Cortistatin): listed by NicheNet v1; predicted
12. Cxcl1 (Growth-regulated alpha protein): listed by NicheNet v1; predicted
13. Cxcl10 (C-X-C motif chemokine 10): listed by NicheNet v1; predicted
14. Cxcl11 (C-X-C motif chemokine 11): listed by NicheNet v1; predicted
15. Cxcl12 (Stromal cell-derived factor 1): listed by NicheNet v1; predicted
16. Cxcl13 (C-X-C motif chemokine 13): listed by NicheNet v1; predicted
17. Cxcl16 (C-X-C motif chemokine 16): listed by NicheNet v1; predicted
18. Cxcl2 (C-X-C motif chemokine 2): listed by NicheNet v1; predicted
19. Cxcl5 (C-X-C motif chemokine 5): listed by NicheNet v1; predicted
20. Cxcl9 (C-X-C motif chemokine 9): listed by NicheNet v1; predicted
21. DA (made or released through Th+Ddc+Slc18a1+Slc18a2): listed by NeuronChatDB; Neurotransmitter
22. Ddc+Slc18a1: listed by CellChatDB v2; Dopamine signalling; non-protein signaling; PMID 33750903, 35679960, 15521361
23. Ddc+Slc18a2: listed by CellChatDB v2; Dopamine signalling; non-protein signaling; PMID 33750903, 35679960, 15521361
24. Ddc+Slc6a3: listed by CellChatDB v2; Dopamine signalling; non-protein signaling; PMID 33750903, 35679960, 15521361
25. Dopamine: listed by MEBOCOST; metabolite receptor; PMID 18366720, 30967134, 12047334, 10578238, 23232665, 29525179, 7914177, 17616385, 17466074, 19931559, 23063408
26. Gal (Galanin peptides): listed by NicheNet v1; predicted
27. Gm13306: listed by NicheNet v1; predicted
28. Hc: listed by NicheNet v1; predicted
29. Insl5 (Insulin-like peptide INSL5): listed by NicheNet v1; predicted
30. Npy (Pro-neuropeptide Y): listed by NicheNet v1; predicted
31. Pdyn (Proenkephalin-B): listed by NicheNet v1; predicted
32. Penk (Proenkephalin-A): listed by NicheNet v1; predicted
33. Pf4 (Platelet factor 4): listed by NicheNet v1; predicted
34. Pmch (Pro-MCH): listed by NicheNet v1; predicted
35. Pnoc (Prepronociceptin): listed by NicheNet v1; predicted
36. Pomc (Pro-opiomelanocortin): listed by NicheNet v1; predicted
37. Ppbp: listed by NicheNet v1; predicted
38. Ppy (Pancreatic polypeptide prohormone): listed by NicheNet v1; predicted
39. Pyy (Peptide YY): listed by NicheNet v1; predicted
40. Rln3 (Relaxin-3): listed by NicheNet v1; predicted
41. Saa1 (Serum amyloid A-1 protein): listed by NicheNet v1; predicted
42. Sst (Somatostatin): listed by NicheNet v1; predicted

Receptor: Drd3
Protein name: Dopamine receptor D3